Reconstructed key metabolic pathways of Thermoprofundales based on eight MAGs (a)
Genomic and transcriptomic insights into the ecology and metabolism of benthic archaeal cosmopolitan, Thermoprofundales (MBG-D archaea). Zhichao Zhou, et al. ISME J. 2019 Apr;13(4):885-901. PMC6461988, F4

Reconstructed key metabolic pathways of Thermoprofundales based on eight MAGs (a). Enzymes identified in over half of the eight MAGs are labeled in bold, those identified in less than half of the eight MAGs are labeled normally, and those for which no genes were found in any MAGs are labeled in gray. The extracellular and intracellular peptidases listed are those occurring in more than six out of the eight MAGs. Pathways for which no genes were found are drawn with dashed lines. The H4MPT C1 carrier-dependent WL pathway and incomplete dicarboxylate/4-hydroxybutyrate cycle are depicted according to MAG M9B2D and SG8-52-3, respectively. Euclidean-clustering-based gene presence heatmap (b). The presence/absence of protein encoding genes are represented by the heatmap, and the Euclidean clustering among all the MAGs was based on the presence–absence binary matrix of the metabolic genes

Candidate Homo sapiens genes, from OCR of the figure and alias matching: ACD, MAG, CS, FH, FAH, PEPE
